3 isopentenyl diphosphate + (2E)-geranyl diphosphate = (2E,6E,10E,14E)-geranylfarnesyl diphosphate + 3 diphosphate
Rhea reaction RHEA:66856

Left side:
- 3 x isopentenyl diphosphate [isopentenyl diphosphate(3−)]: CHEBI:128769; formula C5H9O7P2, charge -3; SMILES C=C(C)CCOP(=O)([O-])OP(=O)([O-])[O-]
- (2E)-geranyl diphosphate [geranyl diphosphate(3−)]: CHEBI:58057; formula C10H17O7P2, charge -3; SMILES CC(C)=CCC/C(C)=C/COP(=O)([O-])OP(=O)([O-])[O-]
Right side:
- (2E,6E,10E,14E)-geranylfarnesyl diphosphate [all-trans-pentaprenyl diphosphate(3−)]: CHEBI:57907; formula C25H41O7P2, charge -3; SMILES CC(C)=CCC/C(C)=C/CC/C(C)=C/CC/C(C)=C/CC/C(C)=C/COP(=O)([O-])OP(=O)([O-])[O-]
- 3 x diphosphate [diphosphate(3−)]: CHEBI:33019; formula HO7P2, charge -3; SMILES O=P([O-])([O-])OP(=O)([O-])O
Reaction SMILES (left to right): C=C(C)CCOP(=O)([O-])OP(=O)([O-])[O-].C=C(C)CCOP(=O)([O-])OP(=O)([O-])[O-].C=C(C)CCOP(=O)([O-])OP(=O)([O-])[O-].CC(C)=CCC/C(C)=C/COP(=O)([O-])OP(=O)([O-])[O-]>>CC(C)=CCC/C(C)=C/CC/C(C)=C/CC/C(C)=C/CC/C(C)=C/COP(=O)([O-])OP(=O)([O-])[O-].O=P([O-])([O-])OP(=O)([O-])O.O=P([O-])([O-])OP(=O)([O-])O.O=P([O-])([O-])OP(=O)([O-])O
Status: approved, chemically balanced.

Enzymes curated in Swiss-Prot (1 proteins, 1 organisms):
- Leucosceptrum canum (Hairy white-wand) (Clerodendron leucosceptrum): GFDPS, Geranylfarnesyl diphosphate synthase, chloroplastic (A0A0U3BRC5; physiological direction left-to-right; experimental; PMID:26941091)

Literature: PMID:26941091
